RHEA:21476: 1,3-beta-glucan synthase

Enzyme classification: EC 2.4.1.34, 1,3-beta-glucan synthase
Equation: [(1->3)-beta-D-glucosyl](n) + UDP-alpha-D-glucose = [(1->3)-beta-D-glucosyl](n+1) + UDP + H(+)
Left side:
- [(1->3)-beta-D-glucosyl](n): POLYMER:11146; formula H2O(C6H10O5)n, charge (0)(0)n; polymer of CHEBI:37671
- UDP-alpha-D-glucose [UDP-α-D-glucose(2−)]: CHEBI:58885; formula C15H22N2O17P2, charge -2; SMILES O=c1ccn([C@@H]2O[C@H](COP(=O)([O-])OP(=O)([O-])O[C@H]3O[C@H](CO)[C@@H](O)[C@H](O)[C@H]3O)[C@@H](O)[C@H]2O)c(=O)[nH]1
Right side:
- [(1->3)-beta-D-glucosyl](n+1): POLYMER:14303; formula H2O(C6H10O5)n+1, charge (0)(0)n+1; polymer of CHEBI:37671
- UDP [UDP(3−)]: CHEBI:58223; formula C9H11N2O12P2, charge -3; SMILES O=c1ccn([C@@H]2O[C@H](COP(=O)([O-])OP(=O)([O-])[O-])[C@@H](O)[C@H]2O)c(=O)[nH]1
- H(+) [hydron]: CHEBI:15378; formula H, charge 1; SMILES [H+]
Status: approved, chemically balanced.
Gene Ontology function: GO:0003843 1,3-beta-D-glucan synthase activity
Cross-references: MetaCyc 13-BETA-GLUCAN-SYNTHASE-RXN; KEGG R03118

Enzymes curated in Swiss-Prot (22 proteins, 6 organisms):
- Cordyceps militaris (strain CM01) (Caterpillar fungus): GLS1, 1,3-beta-glucan synthase component (G3J3K0; experimental; PMID:35816703)
- Cryptococcus neoformans (strain H99 / ATCC 208821 / CBS 10515 / FGSC 9487) (Cryptococcus neoformans var. grubii serotype A): FKS1, 1,3-beta-glucan synthase component FKS1 (O93927; experimental; PMID:15980360)
- Saccharomyces cerevisiae (strain ATCC 204508 / S288c) (Baker's yeast): FKS1, 1,3-beta-glucan synthase component FKS1 (P38631; experimental; PMID:12185837, PMID:12399379, PMID:40021629, PMID:7528927, PMID:7592316, PMID:8662910); GSC2, 1,3-beta-glucan synthase component GSC2 (P40989; experimental; PMID:16116083, PMID:17158736); FKS3, 1,3-beta-glucan synthase component FKS3 (Q04952; by similarity)
- Arabidopsis thaliana (Mouse-ear cress): CALS5, Callose synthase 5 (Q3B724); CALS1, Callose synthase 1 (Q9AUE0); CALS4, Callose synthase 4 (Q9LTG5); CALS8, Putative callose synthase 8 (Q9LUD7); CALS3, Callose synthase 3 (Q9LXT9); CALS6, Putative callose synthase 6 (Q9LYS6); CALS11, Callose synthase 11 (Q9S9U0); CALS9, Callose synthase 9 (Q9SFU6); CALS7, Callose synthase 7 (Q9SHJ3); CALS10, Callose synthase 10 (Q9SJM0); CALS2, Callose synthase 2 (Q9SL03); CALS12, Callose synthase 12 (Q9ZT82)
- Aspergillus niger (strain ATCC MYA-4892 / CBS 513.88 / FGSC A1513): fksA, 1,3-beta-glucan synthase component FKS1 (A2QLK4; by similarity)
- Schizosaccharomyces pombe (strain 972 / ATCC 24843) (Fission yeast): bgs2, 1,3-beta-glucan synthase component bgs2 (O13967; by similarity); bgs4, 1,3-beta-glucan synthase component bgs4 (O74475; curator inference; PMID:15615781); bgs1, 1,3-beta-glucan synthase component bgs1 (Q10287; by similarity); bgs3, 1,3-beta-glucan synthase component bgs3 (Q9P377; by similarity)

Literature: PMID:14245356
